A human gene variant entry

[Variations]
polymorphism; OmimVar: 111100

[Networks]
Blood group carbohydrate antigen biosynthesis (nt06035)

This variant is FUT3 Le allele.
KEGG variant 2525v1, Homo sapiens
Type: 
Gene: FUT3  fucosyltransferase 3 (Lewis blood group)

[References]
Nishihara S et al. Molecular genetic analysis of the human Lewis histo-blood group system. J Biol Chem 269:29271-8 (1994) PMID:7961897
